Polypeptide chain elongation in Salmonella choleraesuis (strain SC-B67)

Class: Protein biosynthesis

Member: Elongation factor protein EfpL, gene efpL (SCH_2227), UniProt Q57MC8
  Location: Cytoplasm
  Function: Involved in peptide bond synthesis. Alleviates ribosome stalling at di-proline-containing sequences; in rare cases stalled nascent peptides lacking di-Pro can also be rescued.
  Evidence for the pathway: by sequence model
